Organism: Homo sapiens
Source: Wang, function

Members (141):
ABI2, AGA, ALPI, ANP32A, AP2A1, APC, APEX1, APLP1, APOBEC3G, ARFIP2, ARHGAP35, AVP, AXIN1, BAIAP2, BIK, CABIN1, CAP1, CARM1, CAT, CCNH, CDKN1A, CDKN2C, CHRD, CLTC, COL17A1, CRYAA, CTNNBL1, DAB1, DKK2, DNAJA3, DYNLL1, EBP, EIF3A, EIF4A1, EIF4B, EIF4E, EIF4EBP1, EIF4G1, EIF5, FANCA, FANCC, FANCD2, FANCE, FANCF, FANCG, FBXO6, FHL5, FRAT1, GAB1, GAB2
GFAP, GLI1, GLI2, GLI3, GNA11, GNA12, GNA13, GNA15, GNAI1, GNAQ, GNB1, GNGT1, GRB2, GUCA1A, GZMB, HSPA4, JAG1, KRIT1, KRT17, KRT18, KRT7, KRT8, LAMA1, LAMB1, LAMC1, LAT, LMNA, LMNB1, LMNB2, LRP6, LY96, MADD, MAPT, MBTPS1, MTG1, MYD88, MYL12B, MYO1F, NCF2, NEDD8, NFKBIB, NME1, NOG, NOP2, NR1H2, NR1H4, PDE6A, PDE6B, PDE6G, PELP1
PIR, PLAT, PRKAR2A, PRKAR2B, PROC, PROS1, PSMA7, PSMC4, RANBP1, RANBP2, RGS6, RHOD, RPS6, S100A12, SAR1A, SET, SHH, SLC25A18, SLC25A22, SNCA, SPTAN1, SPTBN1, SUFU, TANK, TEP1, TGM2, TRADD, TRAF1, TRAF2, TRAF3, TSC1, TSC2, UBB, VAV1, VAV2, VCL, WASF1, WASF2, WASF3, WIF1, WNT1

Category: Structural Protein